PLPPR4 (Homo sapiens): relations recorded in Comparative Toxicogenomics Database
Pathway Commons computed the links between genes from records about chemicals. Many just mean that two genes share a chemical or a treatment in the cited papers.

PLPPR4 has its expression controlled by NOG [PMID 27188386].
PLPPR4 is affected by Mercury [PMID 16823088]; all-trans-retinoic acid [PMID 23724009]; benzo[a]pyrene [PMID 27901495]; benzo[a]pyrene diol epoxide I [PMID 20382639]; bis(2-ethylhexyl) phthalate [PMID 31163220]; bisphenol A [PMID 29275510]; cadmium atom [PMID 35301059]; dorsomorphin [PMID 27188386]; doxorubicin [PMID 29803840]; geldanamycin [PMID 26705709]; iron dichloride [PMID 35984750]; lead(0) [PMID 28903495]; methotrexate [PMID 17400583]; methylmercury chloride [PMID 28001369]; permethrin [PMID 37047231]; phenylmercury acetate [PMID 26272509, 27188386]; sodium arsenite [PMID 22714537, 24570342, 25879800]; triadimefon [PMID 26705709]; trichostatin A [PMID 24935251, 26705709]; valproic acid [PMID 24935251, 26705709, 29154799].